Pathway: thiamine diphosphate biosynthesis
Organism: Nostoc punctiforme (strain ATCC 29133 / PCC 73102)

Class: Cofactor biosynthesis

Member: Phosphomethylpyrimidine synthase, gene thiC (Npun_R3700), UniProt B2J323, EC 4.1.99.17
  5-amino-1-(5-phospho-beta-D-ribosyl)imidazole + S-adenosyl-L-methionine = 4-amino-2-methyl-5-(phosphooxymethyl)pyrimidine + CO + 5'-deoxyadenosine + formate + L-methionine + 3 H(+) [RHEA:24840]
  Cofactors: [4Fe-4S] cluster
  Evidence for the pathway: by sequence model

Sub-pathway: thiamine phosphate from 4-amino-2-methyl-5-diphosphomethylpyrimidine and 4-methyl-5-(2-phosphoethyl)-thiazole
Step 1 of 1: Thiamine-phosphate synthase, gene thiE (Npun_R3982), UniProt B2J6F7, EC 2.5.1.3
  2-[(2R,5Z)-2-carboxy-4-methylthiazol-5(2H)-ylidene]ethyl phosphate + 4-amino-2-methyl-5-(diphosphooxymethyl)pyrimidine + 2 H(+) = thiamine phosphate + CO2 + diphosphate [RHEA:47844]
  2-(2-carboxy-4-methylthiazol-5-yl)ethyl phosphate + 4-amino-2-methyl-5-(diphosphooxymethyl)pyrimidine + 2 H(+) = thiamine phosphate + CO2 + diphosphate [RHEA:47848]
  4-methyl-5-(2-phosphooxyethyl)-thiazole + 4-amino-2-methyl-5-(diphosphooxymethyl)pyrimidine + H(+) = thiamine phosphate + diphosphate [RHEA:22328]
  Cofactors: Mg(2+)
  Evidence for the pathway: by sequence model
